solute carrier family 25 (mitochondrial uncoupling protein), member 8/9
KEGG ortholog K15103
Symbol: UCP2_3, SLC25A8_9

Diseases
Genetic obesity (H02106)

Functional classification
KEGG Orthology (KO) > Brite Hierarchies > Protein families: signaling and cellular processes > Transporters
Transporters > Solute carrier family (SLC) > SLC25: Mitochondrial carrier

Genes in model organisms
Homo sapiens (human): UCP2, UCP3
Mus musculus (house mouse): Ucp2, Ucp3
Arabidopsis thaliana (thale cress): PUMP1, UCP2
Rattus norvegicus (rat): Ucp3, Ucp2
Danio rerio (zebrafish): ucp2, ucp3, ucp1
Oryza sativa japonica (Japanese rice): 4327818, 4351228

Cross-references
TC: 2.A.29.3.3 2.A.29.3.4 2.A.29.3.5

References
Gimeno RE et al. Cloning and characterization of an uncoupling protein homolog: a potential molecular mediator of human thermogenesis. Diabetes 46:900-6 (1997) PMID:9133562
Gong DW et al. Uncoupling protein-3 is a mediator of thermogenesis regulated by thyroid hormone, beta3-adrenergic agonists, and leptin. J Biol Chem 272:24129-32 (1997) PMID:9305858
